Proxibarbal Drug Metabolism (SMP0130824, PW132492)

Organism: Homo sapiens
Category: Metabolite Pathway / Metabolic

Description:
Proxibarbal is a drug that is not metabolized by the human body as determined by current research and biotransformer analysis. Proxibarbal passes through the liver and is then excreted from the body mainly through the kidney.

Proteins:
Solute carrier organic anion transporter family member 1B1 (SLCO1B1, Q9Y6L6)

Compounds and other labels in the diagram:
Liver

References:
PMID 29126136, PMID 10358072, PMID 10601278, PMID 10644574